# Phloretate
KEGG compound C01744
Also called: Phloretic acid; 3-(4-Hydroxyphenyl)propanoate; 3-(4-Hydroxyphenyl)propionic acid

Properties:
* Formula: C9H10O3
* Exact mass: 166.0630
* Mol weight: 166.17

Reactions:
* Phloretin + H2O <=> Phloretate + Phloroglucinol (R02901, EC 3.7.1.4)
* Phloretate + Electron-transferring flavoprotein <=> 4-Coumarate + Reduced electron-transferring flavoprotein (R12534, EC 1.3.8.15)

Pathways:
* Degradation of flavonoids (map00946)
* Metabolic pathways (map01100)

Modules:
* Flavone degradation, luteolin/apigenin => DHCA/phloretate (M00967)

Classification:
* Dietary phytochemicals [br08012.html] > Flavonoids

Cross-references:
* CAS: 501-97-3
* PubChem: 4878
* ChEBI: 16331 32980
* KNApSAcK: C00029471
* PDB-CCD: HPP[PDBj]
* J-GLOBAL: J1.565B
